E-2-(4'-methoxybenzylidene)-benzusuberone
Mus musculus, Comparative Toxicogenomics Database, MeSH C515537

Effects on cell and tissue processes:
- E-2-(4'-methoxybenzylidene)-benzusuberone results in decreased cell population proliferation, in Blood, Cell Line, Tumor (PMID 25014873)
